YJR124C (SGD:S000003885)
GO-CAM causal activity model. Organism: Saccharomyces cerevisiae S288C.

Annotated activities:
- YJR124C has no recorded molecular function [GO_REF:0000015]
- YJR124C has no recorded biological process [GO_REF:0000015]
Other statements:
- YJR124C (located in fungal-type vacuole membrane) [PMID 26928762]